A biochemical reaction

## Equation
Hydroxypyruvate <=> Glycolaldehyde + CO2

## Compounds
  CO2 (C00011, CO2)
  Hydroxypyruvate (C00168, C3H4O4)
  Glycolaldehyde (C00266, C2H4O2)

## Substrate-product pairs
  Hydroxypyruvate / Glycolaldehyde (RC00506)

## Pathways
  Glyoxylate and dicarboxylate metabolism (map00630)
  Metabolic pathways (map01100)

The reaction described above: hydroxypyruvate carboxy-lyase (glycolaldehyde-forming)
KEGG reaction R01393

## Enzymes
  hydroxypyruvate decarboxylase (EC 4.1.1.40)

## Cross-references
  RHEA: 20564
